Reaction catalysed:
- L-seryl-[protein] + ATP = O-phospho-L-seryl-[protein] + ADP + H(+)
- L-threonyl-[protein] + ATP = O-phospho-L-threonyl-[protein] + ADP + H(+)
Rhea reactions: L-seryl-[protein] + ATP = O-phospho-L-seryl-[protein] + ADP + H(+) (RHEA:17989); L-threonyl-[protein] + ATP = O-phospho-L-threonyl-[protein] + ADP + H(+) (RHEA:46608)
Cofactors recorded on its proteins: Mg(2+) (183), Mn(2+) (2)

Swiss-Prot proteins (243 in 91 organisms):
- Alternaria brassicicola (Dark leaf spot agent): HOG1 (Q52PH6)
- Ancylostoma caninum (Dog hookworm): JNK-1 (Q9U6D2)
- Arabidopsis thaliana (Mouse-ear cress): MEKK2 (O81472), MPK10 (Q9M1Z5), MPK11 (Q9LMM5), MPK12 (Q8GYQ5), MPK13 (Q9LQQ9), MPK14 (O23236), MPK15 (Q9C9U4), MPK16 (Q8W4J2), MPK17 (Q84M93), MPK18 (Q9C5C0), MPK19 (Q9LUC3), MPK1 (Q39021), MPK20 (Q9SJG9), MPK2 (Q39022), MPK3 (Q39023), MPK4 (Q39024), MPK5 (Q39025), MPK6 (Q39026), MPK7 (Q39027), MPK8 (Q9LM33), MPK9 (Q9LV37)
- Arthrobotrys oligospora (strain ATCC 24927 / CBS 115.81 / DSM 1491) (Nematode-trapping fungus) (Didymozoophaga oligospora): HOG1 (G1XJZ4)
- Aspergillus clavatus (strain ATCC 1007 / CBS 513.65 / DSM 816 / NCTC 3887 / NRRL 1 / QM 1276 / 107): hog1 (A1CPG7), mpkC (A1CAF0)
- Aspergillus fischeri (strain ATCC 1020 / DSM 3700 / CBS 544.65 / FGSC A1164 / JCM 1740 / NRRL 181 / WB 181) (Neosartorya fischeri): hog1 (A1D2C9), mpkc (A1DES4)
- Aspergillus fumigatus (strain ATCC MYA-4609 / CBS 101355 / FGSC A1100 / Af293) (Neosartorya fumigata): bck1 (Q4WXY0), sakA (Q4WSF6), mkk2 (Q4WJJ0), mpkA (Q4WQR3), mpkC (Q4WUN7)
- Aspergillus fumigatus (strain CBS 144.89 / FGSC A1163 / CEA10) (Neosartorya fumigata): bck1 (B0XXN8), mkk2 (B0XPE4), mpkA (B0Y4X4), mpkB (B0Y8W7), mpkC (B0Y462), sakA (B0XR80)
- Aspergillus glaucus (Eurotium herbariorum): hog1 (Q38HL5)
- Aspergillus nidulans (strain FGSC A4 / ATCC 38163 / CBS 112.46 / NRRL 194 / M139) (Emericella nidulans): hog1 (Q9P419), mpkC (Q9HG11)
- Aspergillus niger (strain ATCC MYA-4892 / CBS 513.88 / FGSC A1513): hog1 (A2QRF6), mpkC (A2QN07)
- Aspergillus oryzae (strain ATCC 42149 / RIB 40) (Yellow koji mold): mpkC (Q2U469)
- Aspergillus terreus (strain NIH 2624 / FGSC A1156): hog1 (Q0D0P5), mpkC (Q0CIC7)
- Aureobasidium melanogenum (Aureobasidium pullulans var. melanogenum): HOG1 (A0A5B9GBF0)
- Beauveria bassiana (White muscardine disease fungus) (Tritirachium shiotae): HOG1 (Q6PWX2)
- Blastobotrys adeninivorans (Yeast) (Arxula adeninivorans): hog1 (Q702W0)
- Blumeria graminis (Powdery mildew) (Oidium monilioides): HOG1 (Q8TGA9)
- Bos taurus (Bovine): MAPK1 (P46196), MAPK7 (A5PKJ4), MAPK13 (Q3T0N5), NLK (E1BMN8)
- Botrytis cinerea (strain B05.10) (Noble rot fungus) (Botryotinia fuckeliana): hog1 (A1IVT7)
- Caenorhabditis briggsae: lit-1 (A8XSC1)
- Caenorhabditis elegans: jnk-1 (Q8WQG9), kgb-1 (O44408), mapk-15 (Q11179), mpk-1 (P39745), lit-1 (Q9U9Y8), pmk-1 (Q17446), pmk-2 (Q8MXI4), pmk-3 (O44514), sma-5 (G5EBT1)
- Candida albicans (Yeast): MKC1 (P43068)
- Candida albicans (strain SC5314 / ATCC MYA-2876) (Yeast): CEK1 (Q5A1D3), HOG1 (Q92207), MKC1 (Q5AAG6)
- Candida albicans (strain WO-1) (Yeast): CEK1 (C4YGK0)
- Candida glabrata (strain ATCC 2001 / BCRC 20586 / JCM 3761 / NBRC 0622 / NRRL Y-65 / CBS 138) (Yeast) (Nakaseomyces glabratus): HOG1 (Q6FIU2)
- Candidozyma auris (Yeast) (Candida auris): HOG1 (A0A2H0ZKS0)
- Canis lupus familiaris (Dog) (Canis familiaris): MAPK14 (O02812), NLK (E2QWQ2)
- Capsicum annuum (Capsicum pepper): MK1 (Q9LKZ2), MK2 (Q9LKZ1)
- Chaetomium globosum (strain ATCC 6205 / CBS 148.51 / DSM 1962 / NBRC 6347 / NRRL 1970) (Soil fungus): HOG1 (Q2H332)
- Coccidioides immitis (strain RS) (Valley fever fungus): HOG1 (Q1DUU8)
- Cochliobolus heterostrophus (Southern corn leaf blight fungus) (Bipolaris maydis): HOG1 (Q4W6D3)
- Cochliobolus miyabeanus (Brown spot disease fungus) (Bipolaris oryzae): HOG1 (Q2WFL5)
- Colletotrichum orbiculare (strain 104-T / ATCC 96160 / CBS 514.97 / LARS 414 / MAFF 240422) (Cucumber anthracnose fungus) (Colletotrichum lagenarium): HOG1 (Q75Q66)
- Cryphonectria parasitica (Chestnut blight fungus) (Endothia parasitica): HOG1 (Q875L0)
- Cryptococcus deneoformans (strain B-3501A) (Cryptococcus neoformans var. neoformans serotype D): CPK1 (P0CP67), HOG1 (P0CP69)
- Cryptococcus deneoformans (strain JEC21 / ATCC MYA-565) (Cryptococcus neoformans var. neoformans serotype D): CPK1 (P0CP66), HOG1 (P0CP68)
- Cryptococcus neoformans (strain H99 / ATCC 208821 / CBS 10515 / FGSC 9487) (Cryptococcus neoformans var. grubii serotype A): HOG1 (Q56R42)
- Cyprinus carpio (Common carp): mapk8a (Q90327), mapk8b (O42099), mapk14a (Q90336), mapk14b (Q9I958)
- Cytospora chrysosperma (Cytospora canker fungus) (Sphaeria chrysosperma): Pmk1 (A0A423WA64), Ste11 (A0A423V942), Ste7 (A0A423VZH2)
- Cytospora mali (Apple Valsa canker fungus) (Valsa mali): mkh1 (A0A194W8T8), mkk1 (A0A194VNL2), spm1 (A0A194WDG1)
- Danio rerio (Zebrafish) (Brachydanio rerio): mapk8 (Q9DGD9), mapk12 (O42376), mapk14a (Q9DGE2), mapk14b (Q9DGE1)
- Debaryomyces hansenii (strain ATCC 36239 / CBS 767 / BCRC 21394 / JCM 1990 / NBRC 0083 / IGC 2968) (Yeast) (Torulaspora hansenii): HOG1 (Q9UV50)
- Dictyostelium discoideum (Social amoeba): erkA (P42525), erkB (Q54QB1)
- Drosophila melanogaster (Fruit fly): Erk7 (Q9W354), rl (P40417), bsk (P92208), p38c (P83100), p38a (O62618), p38b (O61443)
- Eremothecium gossypii (strain ATCC 10895 / CBS 109.51 / FGSC 9923 / NRRL Y-1056) (Yeast) (Ashbya gossypii): HOG1 (Q750A9)
- Exserohilum turcicum (Northern leaf blight fungus) (Setosphaeria turcica): HOG1 (Q5I6M2)
- Fusarium culmorum: HOG1 (Q4PNJ1)
- Fusarium vanettenii (Neocosmospora pisi): MAPK (Q00859)
- Gallus gallus (Chicken): MAPK6 (Q5F3W3), MAPK9 (P79996)
- Gibberella intermedia (Bulb rot disease fungus) (Fusarium proliferatum): HOG1 (Q4PKS0)
- Gibberella zeae (strain ATCC MYA-4620 / CBS 123657 / FGSC 9075 / NRRL 31084 / PH-1) (Wheat head blight fungus) (Fusarium graminearum): HOG1 (P0C431)
- Homo sapiens (Human): MAPK1 (P28482), MAPK3 (P27361), MAPK4 (P31152), MAPK6 (Q16659), MAPK7 (Q13164), MAPK8 (P45983), MAPK9 (P45984), MAPK10 (P53779), MAPK11 (Q15759), MAPK12 (P53778), MAPK13 (O15264), MAPK14 (Q16539), MAPK15 (Q8TD08), NLK (Q9UBE8)
- Hortaea werneckii (Black yeast) (Cladosporium werneckii): HOG1 (Q8NJT7)
- Hypocrea virens (strain Gv29-8 / FGSC 10586) (Gliocladium virens) (Trichoderma virens): tvk1 (G9MQI4)
- Kluyveromyces lactis (strain ATCC 8585 / CBS 2359 / DSM 70799 / NBRC 1267 / NRRL Y-1140 / WM37) (Yeast) (Candida sphaerica): HOG1 (Q6CJA8)
- Leishmania mexicana: MPK4 (Q9GRU1)
- Medicago sativa (Alfalfa): MMK1 (Q07176), MMK2 (Q40353)
- Mus musculus (Mouse): Mapk1 (P63085), Mapk3 (Q63844), Mapk4 (Q6P5G0), Mapk6 (Q61532), Mapk7 (Q9WVS8), Mapk8 (Q91Y86), Mapk9 (Q9WTU6), Mapk10 (Q61831), Mapk11 (Q9WUI1), Mapk12 (O08911), Mapk13 (Q9Z1B7), Mapk14 (P47811), Mapk15 (Q80Y86), Nlk (O54949)
- Mycosarcoma maydis (Corn smut fungus) (Ustilago maydis): HOG1 (Q4PC06)
- Neurospora crassa (strain ATCC 24698 / 74-OR23-1A / CBS 708.71 / DSM 1257 / FGSC 987): hog-1 (Q96TL5)
- Nicotiana tabacum (Common tobacco): NTF3 (Q40517), NTF4 (Q40532), NTF6 (Q40531)
- Oryza sativa subsp. indica (Rice): MPK13 (A2X0M1), MPK5 (A2XFC8)
- Oryza sativa subsp. japonica (Rice): MPK10 (Q5ZCI1), MPK11 (Q5VN19), MPK12 (Q5Z9J0), MPK13 (Q0E459), MPK14 (Q75KK8), MPK15 (Q53N72), MPK16 (Q5VP69), MPK17 (Q6L5F7), MPK1 (Q84UI5), MPK2 (Q5J4W4), MPK3 (Q6Z437), MPK4 (Q5Z859), MPK5 (Q10N20), MPK6 (Q336X9), MPK7 (Q67C40), MPK8 (Q5SN53), MPK9 (Q6L5D4)
- Pan troglodytes (Chimpanzee): MAPK13 (Q9N272), MAPK14 (Q95NE7)
- Parastagonospora nodorum (strain SN15 / ATCC MYA-4574 / FGSC 10173) (Glume blotch fungus) (Phaeosphaeria nodorum): HOG1 (Q0U4L8)
- Petunia hybrida (Petunia): MPK1 (Q40884)
- Physcomitrium patens (Spreading-leaved earth moss) (Physcomitrella patens): MPK4a (A9T142), MPK4b (A9S9Q8)
- Pisum sativum (Garden pea) (Lathyrus oleraceus): Q06060
- Pneumocystis carinii: MKP1 (O94737), MKP2 (O42781)
- Pongo abelii (Sumatran orangutan) (Pongo pygmaeus abelii): MAPK6 (Q5R7U1)
- Pyricularia oryzae (Rice blast fungus) (Magnaporthe oryzae): MPS1 (O13352), PMK1 (Q92246)
- Pyricularia oryzae (strain 70-15 / ATCC MYA-4617 / FGSC 8958) (Rice blast fungus) (Magnaporthe oryzae): HOG1 (Q9UV51), MCK1 (G4NDR3), MKK2 (G4N6Z6), MPS1 (G4N374), MST11 (G4N7X0), MST7 (G4NEB8), PMK1 (G4N0Z0)
- Rattus norvegicus (Rat): Mapk1 (P63086), Mapk3 (P21708), Mapk4 (Q63454), Mapk6 (P27704), Mapk7 (P0C865), Mapk8 (P49185), Mapk9 (P49186), Mapk10 (P49187), Mapk12 (Q63538), Mapk13 (Q9WTY9), Mapk14 (P70618), Mapk15 (Q9Z2A6), Nlk (D3ZSZ3)
- Saccharomyces cerevisiae (strain ATCC 204508 / S288c) (Baker's yeast): FUS3 (P16892), HOG1 (P32485), KSS1 (P14681), SLT2 (Q00772), SMK1 (P41808)
- Scheffersomyces stipitis (strain ATCC 58785 / CBS 6054 / NBRC 10063 / NRRL Y-11545) (Yeast) (Pichia stipitis): HOG1 (A3LN91)
- Schizosaccharomyces pombe (strain 972 / ATCC 24843) (Fission yeast): sty1 (Q09892), spk1 (P27638), spm1 (Q92398)
- Suberites domuncula (Sponge): JNK (Q966Y3)
- Torulaspora delbrueckii (Yeast) (Candida colliculosa): HOG1 (Q1L5Z8)
- Toxoplasma gondii (strain ATCC 50611 / Me49): MAPKL1 (S8EUF0)
- Trichoderma atroviride (Hypocrea atroviridis): hog1 (Q6XKY3)
- Trichoderma harzianum (Hypocrea lixii): hog1 (Q2WGK3)
- Ustilaginoidea virens (Rice false smut fungus) (Villosiclava virens): HOG1 (A0A1B5KW97)
- Verticillium dahliae (strain VdLs.17 / ATCC MYA-4575 / FGSC 10137) (Verticillium wilt): VDAG_02354 (G2WXM2), HOG1 (G2XG03), MKK1 (G2XHR9), VMK1 (G2XH29)
- Wallemia ichthyophaga (strain EXF-994 / CBS 113033): HOG1A (A3EZ55), HOG1B (M1T7M3)
- Wallemia muriae (Xerophilic fungus) (Torula epizoa var. muriae): HOG1 (A3EZ53)
- Wallemia sebi (Sporendonema sebi): HOG1 (A3EZ54)
- Xenopus laevis (African clawed frog): mapk1 (P26696), mapk8 (Q8QHK8), mapk14 (P47812), mapk15 (Q501Q9), nlk.2 (Q8QGV6)
- Xenopus tropicalis (Western clawed frog) (Silurana tropicalis): nlk.2 (B1H3E1)
- Yarrowia lipolytica (strain CLIB 122 / E 150) (Yeast) (Candida lipolytica): HOG1 (Q6C4M9)
- Zygosaccharomyces rouxii (Yeast) (Saccharomyces rouxii): HOG1 (O59854), HOG2 (O59853), HOG1 (O93982)
- Zymoseptoria tritici (strain CBS 115943 / IPO323) (Speckled leaf blotch fungus) (Septoria tritici): Hog1 (Q1KTF2)

This is EC 2.7.11.24, mitogen-activated protein kinase.
Other names: c-Jun N-terminal kinase; ERK; extracellular signal-regulated kinase; JNK; MAPK; MAP kinase; MBP kinase I; MBP kinase II; microtubule-associated protein 2 kinase; microtubule-associated protein kinase; myelin basic protein kinase; SAPK; stress-activated protein kinase
Class: Transferases (EC 2.-.-.-) > Transferring phosphorus-containing groups (EC 2.7.-.-) > Protein-serine/threonine kinases (EC 2.7.11.-)
Comments:
- Phosphorylation of specific tyrosine and threonine residues in the activation loop of this enzyme by EC 2.7.12.2 is necessary for enzyme activation.
- Once activated, the enzyme phosphorylates target substrates on serine or threonine residues followed by a proline.
- A distinguishing feature of all MAPKs is the conserved sequence Thr-Xaa-Tyr (TXY).
- Mitogen-activated protein kinase (MAPK) signal transduction pathways are among the most widespread mechanisms of cellular regulation.
- Mammalian MAPK pathways can be recruited by a wide variety of stimuli including hormones (e.g. insulin and growth hormone), mitogens (e.g. epidermal growth factor and platelet-derived growth factor), vasoactive peptides (e.g. angiotensin-II and endothelin), inflammatory cytokines of the tumor necrosis factor (TNF) family and environmental stresses such as osmotic shock, ionizing radiation and ischemeic injury.
- Formerly EC 2.7.1.37.
